Etl4: innate immunity interactions
Curated in InnateDB. Organism: Mus musculus.

- Etl4 interacts with Tal1 (physical association; Etl4 dna). chromatin immunoprecipitation assay, hematopoietic progenitor cell, hematopoietic cell line, PMID 19346495